Pathway: CTP biosynthesis via de novo pathway
Organism: Idiomarina loihiensis (strain ATCC BAA-735 / DSM 15497 / L2-TR)

Class: Pyrimidine metabolism

Sub-pathway: UDP from UMP (UMPK route)
Step 1 of 1: Uridylate kinase, gene pyrH (IL0843), UniProt Q5QXS2, EC 2.7.4.22
  UMP + ATP = UDP + ADP [RHEA:24400]
  Regulation: Inhibited by UTP.
  Location: Cytoplasm
  Evidence for the pathway: by sequence model

Sub-pathway: CTP from UDP
Step 2 of 2: CTP synthase, gene pyrG (IL0773), UniProt Q5R142, EC 6.3.4.2
  UTP + L-glutamine + ATP + H2O = CTP + L-glutamate + ADP + phosphate + 2 H(+) [RHEA:26426]
  L-glutamine + H2O = L-glutamate + NH4(+) [RHEA:15889]
  UTP + NH4(+) + ATP = CTP + ADP + phosphate + 2 H(+) [RHEA:16597]
  Regulation: Allosterically activated by GTP, when glutamine is the substrate; GTP has no effect on the reaction when ammonia is the substrate. The allosteric effector GTP functions by stabilizing the protein conformation that binds the tetrahedral intermediate(s) formed during glutamine hydrolysis. Inhibited by the product CTP, via allosteric rather than competitive inhibition.
  Function: Catalyzes the ATP-dependent amination of UTP to CTP with either L-glutamine or ammonia as the source of nitrogen. Regulates intracellular CTP levels through interactions with the four ribonucleotide triphosphates.
  Evidence for the pathway: by sequence model
